A glycan

[Properties]
  Mass: 1201.1 (Cer)
  Composition: (Gal)3 (GalNAc)1 (Glc)1 (GlcNAc)1 (LFuc)1 (Cer)1

Name of this glycan: (Gal)3 (GalNAc)1 (Glc)1 (GlcNAc)1 (LFuc)1 (Cer)1
KEGG glycan G05173

[Cross-references]
  CCSD
  GlyTouCan: G26148PQ
  JCGGDB: JCGG-STR014766
